NOD1 homodimer
Homo sapiens, CORUM

Functions: inflammatory response; canonical NF-kappaB signal transduction
Purification: x-ray crystallography
Reference: PMID 18186648

Subunits (1):
- NOD1 (nucleotide binding oligomerization domain containing 1): Nucleotide-binding oligomerization domain-containing protein 1; 2 copies
